MNXR146127: phthiocerol precursor ACP transacylase

Reaction: Phthiocerol precursor bound ACP + CoA = ACP + Phthiocerol precursor bound coenzyme A
Not balanced or not checked.
Compounds:
- Phthiocerol precursor bound ACP (MNXM5899; biggM:prephthACP)
- CoA (MNXM727276; chebi:57287), C21H32N7O16P3S, charge -4, SMILES CC(C)(COP(=O)([O-])OP(=O)([O-])OC[C@H]1O[C@@H](N2C=NC3=C2N=CN=C3N)[C@H](O)[C@@H]1OP(=O)([O-])[O-])[C@@H](O)C(=O)NCCC(=O)NCCS
- ACP (MNXM740696; seedM:cpd11493)
- Phthiocerol precursor bound coenzyme A (MNXM92591; biggM:prephthcoa)

The same reaction in each source database:
- ModelSEED rxn10720 (phthiocerol precursor ACP transacylase; PREPTTA): ACP + phthiocerol precursor bound coenzyme A = CoA + 2 H+ + phthiocerol precursor bound ACP
